formaldehyde oxidation II (glutathione-dependent)

Organism: Arabidopsis thaliana
Source: AraCyc 15.0

Identifier: PWY-1801
Synonyms: formaldehyde oxidation II (GSH-dependent)
Pathway class: Formaldehyde Oxidation
Evidence: experimental
References: PMID 11888210, 8944774, 17087842

Summary:
This pathway is required for the detoxification of formaldehyde and occurs in both bacteria and eukaryotes. Two enzymes involved in this pathway have been characterized in Arabidopsis thaliana: S-formylglutathione hydrolase [PMID 11888210] and glutathione-dependent formaldehyde dehydrogenase [PMID 8944774, 17087482].

Reaction steps:
1. formaldehyde + glutathione => S-(hydroxymethyl)glutathione (EC 4.4.1.22; RXN-2961; spontaneous)
   enzyme: formaldehyde dehydrogenase (glutathione), encoded by AT5G43940.2
2. S-(hydroxymethyl)glutathione + NAD(P)+ => S-formylglutathione + NAD(P)H + H+ (EC 1.1.1.284; RXN-2962)
   enzyme: S-(hydroxymethyl)glutathione dehydrogenase, encoded by AT5G43940.2; evidence: experimental, PMID 9215914, 8944774
3. S-formylglutathione + H2O => H+ + formate + glutathione (EC 3.1.2.12; S-FORMYLGLUTATHIONE-HYDROLASE-RXN)
   enzyme: S-formylglutathione hydrolase, encoded by AT2G41530.1; evidence: experimental, PMID 11888210

Genes (2): HOT5, SFGH
